Peptidoglycan biosynthesis in Rhodopirellula baltica (strain DSM 10527 / NCIMB 13988 / SH1)

Class: Cell wall biogenesis

Member: UDP-N-acetylenolpyruvoylglucosamine reductase, gene murB (RB2661), UniProt Q7UVF9, EC 1.3.1.98
  UDP-N-acetyl-alpha-D-muramate + NADP(+) = UDP-N-acetyl-3-O-(1-carboxyvinyl)-alpha-D-glucosamine + NADPH + H(+) [RHEA:12248]
  Cofactors: FAD
  Location: Cytoplasm
  Evidence for the pathway: by sequence model
